Candidate Homo sapiens genes, from OCR of the figure and alias matching: EGFR, SRC, SHE, STAT3

Caption: Fig. 7. EGF and β–adrenergic receptors activate c–Src by different mechanisms that lead to the tyrosine phosphorylation of different sets of c–Src substrates. EGF receptors, but not β–adrenergic receptors (βAR), activate c–Src by a Ras- and Ral-dependent signaling pathway. Importantly, Ral-induced c–Src activation leads to Stat3 and cortactin tyrosine phosphorylation, but not Shc phosphorylation and Erk activation. In contrast, βAR activation of c–Src leads to Shc but not cortactin or Stat3 tyrosine phosphorylation. Ral can also be activated by Ras-independent pathways, such as through calcium, which would allow c–Src to activate downstream targets without activating Ras and its multiple effectors. Overall, these findings suggest how different receptors may generate specific cellular effects through a common kinase.
Paper: An EGF receptor/Ral-GTPase signaling cascade regulates c–Src activity and substrate specificity. Takanori Goi, et al. EMBO J. 2000 Feb 15;19(4):623-630. PMC305600, F7
Pathway figure: An EGF receptor/Ral-GTPase signaling cascade regulates c–Src activity and substrate specificity
